Reaction: alpha-pinene [side 1] = alpha-pinene [side 2]
Mass and charge balanced. Transport between compartments.
Compounds:
- alpha-pinene (MNXM1364660; chebi:36740), C10H16, charge 0, SMILES CC1=CCC2CC1C2(C)C

The same reaction in each source database:
- BiGG: (+)-alpha-Pinene [cytosol] = (+)-alpha-Pinene [extracellular]
- BiGG: (+)-alpha-Pinene [model boundary] = (+)-alpha-Pinene [extracellular]

Names: Xenobiotic transport; (+)-alpha-Pinene exchange

Source identifiers: BiGG APPNNte, BiGG EX_appnn_e
MetaNetX MNXR95896
